Pathway figure: Impacts of Oxidative Stress and PI3K/AKT/mTOR on Metabolism and the Future Direction of Investigating Fucoidan-Modulated Metabolism
Paper: Impacts of Oxidative Stress and PI3K/AKT/mTOR on Metabolism and the Future Direction of Investigating Fucoidan-Modulated Metabolism. Jun-Ping Shiau, et al. Antioxidants (Basel). 2022 May;11(5):911. PMC9137824, F6

Caption: Hypothesis. Fucoidan may modulate oxidative stress and PI3K/AKT/mTOR in metabolic regulations. Oxidative stress and PI3K/AKT/mTOR can reciprocally induce or suppress each other. The antioxidant system also regulates oxidative stress. Fucoidan can modulate oxidative stress and PI3K/AKT/mTOR, but their impacts on fucoidan-modulated metabolisms are rarely investigated. Accordingly, fucoidan may trigger oxidative stress and PI3K/AKT/mTOR to control several metabolic functions. Abbreviations: PPP, pentose phosphate pathway; TCA, tricarboxylic acid cycle; FA, fatty acid; OXPHOS, oxidative phosphorylation.
